MCCC1: pathway-derived functional interactions
Reactome functional interaction network. Organism: Homo sapiens.

MCCC1 is acted on by [catalysis] HLCS.
MCCC1 is functionally linked, without direction, to [same complex] MCCC2.